Reaction: L-alanine (MNXM1105732) + 4-methylsulfanyl-2-oxobutanoate (MNXM276) = pyruvate (MNXM23) + L-methionine (MNXM738804)
Mass and charge balanced.
Compounds:
- L-alanine (MNXM1105732; chebi:57972), C3H7NO2, charge 0, SMILES C[C@H]([NH3+])C(=O)[O-]
- 4-methylsulfanyl-2-oxobutanoate (MNXM276; chebi:16723), C5H7O3S, charge -1, SMILES CSCCC(=O)C(=O)[O-]
- pyruvate (MNXM23; chebi:15361), C3H3O3, charge -1, SMILES CC(=O)C(=O)[O-]
- L-methionine (MNXM738804; chebi:57844), C5H11NO2S, charge 0, SMILES CSCC[C@H]([NH3+])C(=O)[O-]

The same reaction in each source database:
- BiGG: L-Alanine + 4-Methyl-Thio-Oxo-Butyrate = L-Methionine + Pyruvate
- ModelSEED: Pyruvate + L-Methionine = L-Alanine + 4-methylthio 2-oxobutyrate
- VMH: Pyruvate + L-methionine => L-alanine + 4-methyl-thio-oxo-butyrate

Names: Methionine Transaminase; R15-RXN.c.araexp.L-ALPHA-ALANINE_PYRUVATE; methionine transaminase
EC numbers: 2.6.1.88 (methionine transaminase)
Source identifiers: BiGG METTRANSc, ModelSEED rxn37695, VMH METTRANSc
MetaNetX MNXR182439
